Organism: Streptococcus mutans serotype c (strain ATCC 700610 / UA159)

Member: Glucose-1-phosphate thymidylyltransferase, gene rmlA (SMU_1461), UniProt P95778, EC 2.7.7.24
  dTTP + alpha-D-glucose 1-phosphate + H(+) = dTDP-alpha-D-glucose + diphosphate [RHEA:15225]
  Cofactors: Mg(2+)
Member: dTDP-glucose 4,6-dehydratase, gene rmlB (SMU_1457), UniProt P95780, EC 4.2.1.46
  dTDP-alpha-D-glucose = dTDP-4-dehydro-6-deoxy-alpha-D-glucose + H2O [RHEA:17221]
  Cofactors: NAD(+)
  Evidence for the pathway: by similarity

Pathway: dTDP-L-rhamnose biosynthesis (carbohydrate biosynthesis) in Streptococcus mutans serotype c (strain ATCC 700610 / UA159).
